Mismatch repair
Bos taurus pathway, WikiPathways WP1035
This pathway was inferred from Homo sapiens pathway WP531 with a 100.0% conversion rate.
Classified as: DNA repair pathway; mismatch repair pathway

DNA mismatch repair is a system for recognizing and repairing erroneous insertion, deletion and mis-incorporation of bases that can arise during DNA replication and recombination, as well as repairing some forms of DNA damage

Source: Wikipedia


Also drawn, without a connecting line: MSH2; MSH6; EXO1; MLH1; PCNA; LIG1; POLD1; RFC1

Members (9): RFC1, MLH1, PCNA, EXO1, RPA1, MSH6, MSH2, POLD1, LIG1

References:
- Iyer RR et al. (2006) DNA mismatch repair: functions and mechanisms. Chem Rev. PMID 16464007